MNXR173385: Digalactosyl-diacylglycerol galactohydrolase

Reaction: alpha-D-galactose + MGDG = 2,3-Di-O-acyl-1-O-(6-O-alpha-D-galactosyl-beta-D-galactosyl)-D- glycerol + H2O
Mass and charge balanced.
Compounds:
- alpha-D-galactose (MNXM1364486; chebi:28061), C6H12O6, charge 0, SMILES OC[C@H]1O[C@H](O)[C@H](O)[C@@H](O)[C@H]1O
- MGDG (MNXM741363; seedM:cpd12371), C11H16O10*2, charge 0, SMILES [*]C(=O)OC[C@H](CO[C@@H]1O[C@H](CO)[C@H](O)[C@H](O)[C@H]1O)OC([*])=O
- 2,3-Di-O-acyl-1-O-(6-O-alpha-D-galactosyl-beta-D-galactosyl)-D- glycerol (MNXM34411; seedM:cpd12633), C17H26O15*2, charge 0, SMILES [*]C(=O)OC[C@H](CO[C@@H]1O[C@H](CO[C@H]2O[C@H](CO)[C@H](O)[C@H](O)[C@H]2O)[C@H](O)[C@H](O)[C@H]1O)OC([*])=O
- H2O (WATER; mnx:WATER), H2O, charge 0, SMILES [H]O[H]
EC numbers: 3.2.1.22 (alpha-galactosidase)

The same reaction in each source database:
- ModelSEED rxn15469 (Digalactosyl-diacylglycerol galactohydrolase; R04470): H2O + 2,3-Di-O-acyl-1-O-(6-O-alpha-D-galactosyl-beta-D-galactosyl)-D- glycerol = alpha-D-Galactose + MGDG
